MNXR135048: Deoxynucleoside triphosphate:DNA deoxynucleotidyltransferase

Reaction: diphosphate = a 2'-deoxyribonucleoside 5'-triphosphate
Not balanced or not checked.
Compounds:
- diphosphate (MNXM11; chebi:33019), HO7P2, charge -3, SMILES [H]OP(=O)([O-])OP(=O)([O-])[O-]
- a 2'-deoxyribonucleoside 5'-triphosphate (MNXM96330; chebi:61560), C5H8O12P3*, charge -4, SMILES [*][C@H]1C[C@H](O)[C@@H](COP(=O)([O-])OP(=O)([O-])OP(=O)([O-])[O-])O1
EC numbers: 2.7.7.31 (DNA nucleotidylexotransferase); 2.7.7.49 (RNA-directed DNA polymerase); 2.7.7.7 (DNA-directed DNA polymerase)

The same reaction in each source database:
- ModelSEED rxn05820 (Deoxynucleoside triphosphate:DNA deoxynucleotidyltransferase; (DNA-directed)): Deoxynucleoside triphosphate = PPi
